# Cornus fruit (JP19)
KEGG drug D06732
Also called: Powdered cornus fruit (Non-JPS); Corni fructus pulveratus

[Properties]
* Source: Cornus officinalis
* Component: Morroniside, Loganin, Sweroside, Gallic acid, Malic acid, Tartaric acid, Ursolic acid, Oleanolic acid, Isoterchebin, (Tellimagrandin I | Eugeniin), (Aliphatic aldehydes | Monoterpene alcohols | Aliphatic hydrocarbons | Sesquiterpenes | Monoterpens | Carboxylic acid ester)

[Efficacy]
* Analeptic, Anhidrotic

[Classification]
* Therapeutic category of drugs in Japan > 5  Crude drugs and Chinese medicine formulations > 51  Crude drugs > 510  Crude drugs > 5100  Crude drugs
* Risk category of Japanese OTC drugs > Third-class OTC drugs > Crude drugs > Cornus fruit
* Traditional Chinese Medicine in Japan > Crude drugs > Drugs for Qi > Drugs for replenishing Qi
* Crude drugs > Dicot plants: asterids > Cornaceae (dogwood family)
* Drugs listed in the Japanese Pharmacopoeia > Crude drugs
* Drugs listed in the Japanese Pharmacopoeia > Crude drugs (non-JPS)

[Comment]
* Cornaceae (dogwood family) Cornus officinalis flesh of accessory fruit
* Major component: Loganin
* Powdered product: Standards for non-pharmacopoeial crude drugs
* Therapeutic category: 5100
* Product: D06732<JP>

[Cross-references]
* PubChem: 47208383
